Pathway figure: Multifaceted regulation of T cell responses by ROS
Paper: Reactive Oxygen Species Regulate T Cell Immune Response in the Tumor Microenvironment. Xinfeng Chen, et al. Oxid Med Cell Longev. 2016;2016:1580967. PMC4980531, F2
Possible Homo sapiens genes, matched automatically to the figure's text: STAT3, CD28, FAS, STAT4

Caption: Multifaceted regulation of T cell responses by ROS. CD3 activation leads to rapid influx of calcium promoting ROS production. However, the connection between calcium and ROS production is under debate. Both signals are essential for TCR signaling. ROS trigger activation-induced cell death of T cells via Fas/FasL pathway. The low levels of mitochondrial ROS are required for T cell proliferation, while high levels of ROS inhibit NFAT5 by binding to IL-6 promoter and decrease T cell proliferation. Mitochondrial ROS are indispensable for T cell activation by regulating IL-2 and IL-4 secretion. Chronic exposure to ROS may inhibit NF-κB phosphorylation and activation, which induces T lymphocytes hyporesponsiveness. NOX-2 derived ROS increase IFN-γ production via increasing the levels of JNK and NF-κB phosphorylation, transcription factors STAT-1 and T-bet, and cytokines secretion of IL-2, IL-4, TNF-α, and GM-CSF. Further, NOX-2 derived ROS decrease phosphorylation of STAT3 and production of IL-10, TGF-β, and IL-17. Mitochondrial ROS regulate differentiation of Th17 cells and Th1 cells. Low levels of ROS induce the immunoregulatory enzyme, indoleamine 2,3-dioxygenase, and enhance the function of Tregs. NOX/ROS is a key upstream component of CD3 and CD28 signaling pathways during Tc1 cell development.
